Organism: Hyphomonas neptunium ATCC 15444
Source: RegPrecise 3
Regulator type: Transcription factor
Regulation mode: repressor
Size: 2 genes in 1 operons
Method: comparative genomics reconstruction; positions are relative to the first gene's start codon

Regulated operons:
- groS-groL. Site: TTAGCAGTCGGCTCGGGCGAGTGCTAA at -110 (score 7.4). Genes: groS (HNE_1961): Heat shock protein 60 family co-chaperone GroES; groL (HNE_1962): Heat shock protein 60 family chaperone GroEL.

Regulon: HrcA regulon
Biological process: Heat shock response
Effector: Heat shock
Regulator family: HrcA
Regulator locus tag: HNE_3317
Regulog: HrcA - Rhodobacterales
